Pathway figure: IL-7 signaling and CD127 receptor regulation in the control of T cell homeostasis
Paper: IL-7 signaling and CD127 receptor regulation in the control of T cell homeostasis. Florent Carrette, et al. Semin Immunol. ;24(3):209-217. PMC3367861, F2
Candidate Homo sapiens genes, from OCR of the figure and alias matching: IL7R, JAK3, EFNB2, EFNB1

Caption: In the absence of IL-7, the ephrins Efnb1 and Efnb2 stabilize CD127 expression at the cell surface. Eventually, CD127 will be internalized. Vps34 activity in the multivesicular bodies will recruit FYVE and GLUE containing proteins that will allow the recycling of a significant proportion of the CD127 chain back to the cell surface. Upon IL-7 binding to the IL-7R, the internalized receptor is targeted to the lysosomal and proeasomal degradation pathways in a Jak3-dependent manner. The Vps34-dependent recycling does not apply to the γc chain, which is always degraded by the lysosomal pathway
